# rhamnosyltransferase
KEGG ortholog K12997
Symbol: rgpB
EC: 2.4.1.-
